Pathway: thiamine diphosphate biosynthesis
Organism: Stenotrophomonas maltophilia (strain R551-3)

Class: Cofactor biosynthesis

Member: Phosphomethylpyrimidine synthase, gene thiC (Smal_3325), UniProt B4SI60, EC 4.1.99.17
  5-amino-1-(5-phospho-beta-D-ribosyl)imidazole + S-adenosyl-L-methionine = 4-amino-2-methyl-5-(phosphooxymethyl)pyrimidine + CO + 5'-deoxyadenosine + formate + L-methionine + 3 H(+) [RHEA:24840]
  Cofactors: [4Fe-4S] cluster
  Function: Catalyzes the synthesis of the hydroxymethylpyrimidine phosphate (HMP-P) moiety of thiamine from aminoimidazole ribotide (AIR) in a radical S-adenosyl-L-methionine (SAM)-dependent reaction.
  Evidence for the pathway: by sequence model
Member: Thiazole synthase, gene thiG (Smal_3190), UniProt B4STS6, EC 2.8.1.10
  [ThiS sulfur-carrier protein]-C-terminal-Gly-aminoethanethioate + 2-iminoacetate + 1-deoxy-D-xylulose 5-phosphate = [ThiS sulfur-carrier protein]-C-terminal Gly-Gly + 2-[(2R,5Z)-2-carboxy-4-methylthiazol-5(2H)-ylidene]ethyl phosphate + 2 H2O + H(+) [RHEA:26297]
  Location: Cytoplasm
  Function: Catalyzes the rearrangement of 1-deoxy-D-xylulose 5-phosphate (DXP) to produce the thiazole phosphate moiety of thiamine. Sulfur is provided by the thiocarboxylate moiety of the carrier protein ThiS. In vitro, sulfur can be provided by H(2)S.
  Evidence for the pathway: by sequence model
